dinophysistoxin 1
organism not stated, Comparative Toxicogenomics Database, MeSH C051904

Interactions in context:
- dinophysistoxin 1 binds to [PPP2R1A protein binds to PPP2CA protein] (PMID 19916524)
